Caption: Biosynthetic pathway for neurosteroids in the brain. The arrows indicate biosynthetic pathways of neurosteroids identified in the brain. P450scc, Cytochrome P450 cholesterol side-chain cleavage enzyme; p450c17, cytochrome P450 17a-hydroxylase/C17; DHEA, dehydroepiandrosterone; 17β-HSD, 17beta-hydroxysteroid dehydrogenase; 3β-HSD 3beta-hydroxysteroid dehydrogenase D5–D4 isomerase; 5α-R, 5alfa-reductase; p450ARO, cytochrome P450 aromatase; 3α-HSD 3alfa-hydroxysteroid dehydrogenase D5–D4 isomerase.
Paper: De Novo Synthesized Estradiol: A Role in Modulating the Cerebellar Function. Cristina V. Dieni, et al. Int J Mol Sci. 2020 May;21(9):3316. PMC7247543, F1
Pathway figure: Biosynthetic pathway for neurosteroids in the brain
